Organism: Arabidopsis thaliana
Source: PlantRegMap

Targets (1):
- SESA3 (AT4G27160), seed storage albumin 3: FunTFBS, literature, motif, motif_CE

Regulon: FUS3 regulon
Regulator gene: AT3G26790, AP2/B3-like transcriptional factor family protein
